# translation initiation factor 3 subunit I
KEGG ortholog K03246
Symbol: EIF3I

Functional classification
* KEGG Orthology (KO) > Brite Hierarchies > Protein families: genetic information processing > Translation factors
* Translation factors > Eukaryotic type > Initiation factors > eIF-3

Genes in model organisms
* Homo sapiens (human): EIF3I
* Mus musculus (house mouse): Eif3i
* Drosophila melanogaster (fruit fly): eIF3i
* Caenorhabditis elegans (nematode): eif-3.I
* Saccharomyces cerevisiae (budding yeast): TIF34
* Arabidopsis thaliana (thale cress): TRIP-1, AT2G46290
* Rattus norvegicus (rat): Eif3i
* Danio rerio (zebrafish): eif3i
* Schizosaccharomyces pombe (fission yeast): sum1
* Oryza sativa japonica (Japanese rice): 4338229, 4345234

Cross-references
* GO: 0003743

References
* Hershey JW et al. Conservation and diversity in the structure of translation initiation factor EIF3 from humans and yeast. Biochimie 78:903-7 (1996) PMID:9150866
* Humphrey T and Enoch T. Sum1, a highly conserved WD-repeat protein, suppresses S-M checkpoint mutants and inhibits the osmotic stress cell cycle response in fission yeast. Genetics 148:1731-42 (1998) PMID:9560390
